PTPN21: pathway-derived functional interactions
Reactome functional interaction network. Organism: Homo sapiens.

PTPN21 is functionally linked, without direction, to [same complex, shared input] FYN, PTK2, SRC, YES1.